ESCRT-II complex subunit VPS25
KEGG ortholog K12189
Symbol: VPS25, EAP20

[Pathways]
* Endocytosis (map04144)

[Functional classification]
* KEGG Orthology (KO) > Brite Hierarchies > Protein families: genetic information processing > Membrane trafficking
* KEGG Orthology (KO) > Brite Hierarchies > Protein families: signaling and cellular processes > Exosome
* Membrane trafficking > Endosome - Lysosome transport > Endosomal sorting complexes required for transport (ESCRT) > ESCRT-II complex
* Exosome > Exosomal proteins > Exosomal proteins of other body fluids (saliva and urine)
* Exosome > Exosomal proteins > Exosomal proteins of colorectal cancer cells

[Genes in model organisms]
* Homo sapiens (human): VPS25
* Mus musculus (house mouse): Vps25
* Drosophila melanogaster (fruit fly): Vps25
* Caenorhabditis elegans (nematode): vps-25
* Saccharomyces cerevisiae (budding yeast): VPS25
* Arabidopsis thaliana (thale cress): VPS25
* Rattus norvegicus (rat): Vps25
* Danio rerio (zebrafish): vps25
* Schizosaccharomyces pombe (fission yeast): vps25
* Oryza sativa japonica (Japanese rice): 4327163

[References]
* Pincetic A et al. Avian sarcoma virus and human immunodeficiency virus, type 1 use different subsets of ESCRT proteins to facilitate the budding process. J Biol Chem 283:29822-30 (2008) doi:10.1074/jbc.M804157200
